MNXR199670: reaction in the MetaNetX namespace

Reaction: a holo-[L-tryptophyl-carrier protein] (MNXM1089767) + a holo-[L-prolyl-carrier protein] (MNXM1089878) + H(+) (MNXM1) + NADP(+) (MNXM5) + (S)-3-(indol-3-ylmethyl)-6,7,8,8a-tetrahydropyrrolo[1,2-a]pyrazin-1-one (MNXM748056) + H2O (WATER) = an L-prolyl-[peptidyl-carrier protein] (MNXM1089803) + O-[S-(L-tryptophyl)pantetheine-4'-phosphoryl]-L-serine residue (MNXM164540) + NADPH (MNXM738702)
Mass and charge balanced.
Compounds:
- a holo-[L-tryptophyl-carrier protein] (MNXM1089767; metacycM:Holo-Tryptophyl-Carrier-Proteins), C14H25N3O8PS*2, charge -1, SMILES [*]N[C@@H](COP(=O)([O-])OCC(C)(C)[C@@H](O)C(=O)NCCC(=O)NCCS)C([*])=O
- a holo-[L-prolyl-carrier protein] (MNXM1089878; metacycM:holo-Prolyl-carrier-proteins), C14H25N3O8PS*2, charge -1, SMILES [*]N[C@@H](COP(=O)([O-])OCC(C)(C)[C@@H](O)C(=O)NCCC(=O)NCCS)C([*])=O
- H(+) (MNXM1; mnx:PROTON), H, charge 1, SMILES [H+]
- NADP(+) (MNXM5; chebi:58349), C21H25N7O17P3, charge -3, SMILES NC(=O)C1=CC=C[N+]([C@@H]2O[C@H](COP(=O)([O-])OP(=O)([O-])OC[C@H]3O[C@@H](N4C=NC5=C4N=CN=C5N)[C@H](OP(=O)([O-])[O-])[C@@H]3O)[C@@H](O)[C@H]2O)=C1
- (S)-3-(indol-3-ylmethyl)-6,7,8,8a-tetrahydropyrrolo[1,2-a]pyrazin-1-one (MNXM748056; chebi:145652), C16H17N3O, charge 0, SMILES O=C1NC(CC2=CNC3=C2C=CC=C3)=CN2CCC[C@@H]12
- H2O (WATER; mnx:WATER), H2O, charge 0, SMILES [H]O[H]
- an L-prolyl-[peptidyl-carrier protein] (MNXM1089803; metacycM:Peptidyl-Carrier-Protein-L-proline), C19H33N4O9PS*2, charge 0, SMILES [*]N[C@@H](COP(=O)([O-])OCC(C)(C)[C@@H](O)C(=O)NCCC(=O)NCCSC(=O)[C@@H]1CCC[NH2+]1)C([*])=O
- O-[S-(L-tryptophyl)pantetheine-4'-phosphoryl]-L-serine residue (MNXM164540; chebi:144956), C25H36N5O9PS*2, charge 0, SMILES [*]N[C@@H](COP(=O)([O-])OCC(C)(C)[C@@H](O)C(=O)NCCC(=O)NCCSC(=O)[C@@H]([NH3+])CC1=CNC2=C1C=CC=C2)C([*])=O
- NADPH (MNXM738702; chebi:57783), C21H26N7O17P3, charge -4, SMILES NC(=O)C1=CN([C@@H]2O[C@H](COP(=O)([O-])OP(=O)([O-])OC[C@H]3O[C@@H](N4C=NC5=C4N=CN=C5N)[C@H](OP(=O)([O-])[O-])[C@@H]3O)[C@@H](O)[C@H]2O)C=CC1

The same reaction in each source database:
- MetaCyc RXN-22947: an L-prolyl-[peptidyl-carrier protein] + an L-tryptophyl-[L-tryptophyl-carrier protein] + NADPH => (S)-3-(indol-3-ylmethyl)-6,7,8,8a-tetrahydropyrrolo[1,2-a]pyrazin-1-one + a holo-[L-prolyl-carrier protein] + a holo-[L-tryptophyl-carrier protein] + H2O + NADP+ + H+
